MNXR157886: Gly-Try aminopeptidase

Reaction: Gly-Tyr + H2O = glycine + L-tyrosine
Not balanced or not checked.
Compounds:
- Gly-Tyr (MNXM1093063; biggM:gly_tyr)
- H2O (WATER; mnx:WATER), H2O, charge 0, SMILES [H]O[H]
- glycine (MNXM29; chebi:57305), C2H5NO2, charge 0, SMILES [NH3+]CC(=O)[O-]
- L-tyrosine (MNXM76; chebi:58315), C9H11NO3, charge 0, SMILES [NH3+][C@@H](CC1=CC=C(O)C=C1)C(=O)[O-]

The same reaction in each source database:
- BiGG GLYTYRAP (Gly-Try aminopeptidase): Glycine + L-Tyrosine = H2O H2O + Gly-Tyr
